Organism: Azoarcus olearius

Member: S-adenosylmethionine:tRNA ribosyltransferase-isomerase, gene queA (azo0908), UniProt A1K3X0, EC 2.4.99.17
  7-aminomethyl-7-carbaguanosine(34) in tRNA + S-adenosyl-L-methionine = epoxyqueuosine(34) in tRNA + adenine + L-methionine + 2 H(+) [RHEA:32155]
  Location: Cytoplasm
  Function: Transfers and isomerizes the ribose moiety from AdoMet to the 7-aminomethyl group of 7-deazaguanine (preQ1-tRNA) to give epoxyqueuosine (oQ-tRNA).
  Evidence for the pathway: by sequence model
Member: NADPH-dependent 7-cyano-7-deazaguanine reductase, gene queF (azo3509), UniProt A1KBB9, EC 1.7.1.13
  7-aminomethyl-7-carbaguanine + 2 NADP(+) = 7-cyano-7-carbaguanine + 2 NADPH + 3 H(+) [RHEA:13409]
  Location: Cytoplasm
  Function: Catalyzes the NADPH-dependent reduction of 7-cyano-7-deazaguanine (preQ0) to 7-aminomethyl-7-deazaguanine (preQ1).
  Evidence for the pathway: by sequence model
Member: Queuine tRNA-ribosyltransferase, gene tgt (azo0907), UniProt A1K3W9, EC 2.4.2.29
  7-aminomethyl-7-carbaguanine + guanosine(34) in tRNA = 7-aminomethyl-7-carbaguanosine(34) in tRNA + guanine [RHEA:24104]
  Cofactors: Zn(2+)
  Function: Catalyzes the base-exchange of a guanine (G) residue with the queuine precursor 7-aminomethyl-7-deazaguanine (PreQ1) at position 34 (anticodon wobble position) in tRNAs with GU(N) anticodons (tRNA-Asp, -Asn, -His and -Tyr). Catalysis occurs through a double-displacement mechanism. The nucleophile active site attacks the C1' of nucleotide 34 to detach the guanine base from the RNA, forming a covalent enzyme-RNA intermediate. The proton acceptor active site deprotonates the incoming PreQ1, allowing a nucleophilic attack on the C1' of the ribose to form the product. After dissociation, two additional enzymatic reactions on the tRNA convert PreQ1 to queuine (Q), resulting in the hypermodified nucleoside queuosine (7-(((4,5-cis-dihydroxy-2-cyclopenten-1-yl)amino)methyl)-7-deazaguanosine).
  Evidence for the pathway: by sequence model

Pathway: tRNA-queuosine biosynthesis (trna modification) in Azoarcus olearius.
